maltotriose
Salmo salar, Comparative Toxicogenomics Database, MeSH C008317

Effects on cell and tissue processes:
- [Dichlorodiphenyl Dichloroethylene affects cellular carbohydrate metabolic process] which results in decreased abundance of maltotriose, in Hepatocytes, Cells, Cultured (PMID 29148584)
- [Chlorpyrifos results in decreased glycogen metabolic process] which results in decreased abundance of maltotriose, in Hepatocytes (PMID 31536758)
- [Glyphosate results in decreased regulation of cellular metabolic process] which results in decreased abundance of maltotriose, in Hepatocytes (PMID 35429611)
